4-vinyl-1-cyclohexene dioxide
Homo sapiens, Comparative Toxicogenomics Database, MeSH C012606

4-vinyl-1-cyclohexene dioxide results in increased expression of mRNA:
- CAT, GPX1, PRDX2, SOD1 (PMID 37182589)

4-vinyl-1-cyclohexene dioxide results in decreased expression of protein:
- BCL2 (PMID 37182589)

4-vinyl-1-cyclohexene dioxide results in increased expression of protein:
- H2AX (PMID 37182589)

Effects on cell and tissue processes:
- 4-vinyl-1-cyclohexene dioxide results in increased apoptotic process, in Granulosa Cells, Cell Line, Transformed (PMID 37182589)
- 4-vinyl-1-cyclohexene dioxide results in decreased cellular metabolic process, in Granulosa Cells, Cell Line, Transformed (PMID 37182589)
- 4-vinyl-1-cyclohexene dioxide results in increased detection of oxidative stress, in Granulosa Cells, Cell Line, Transformed (PMID 37182589)
- [4-vinyl-1-cyclohexene dioxide results in increased detection of oxidative stress] which results in increased abundance of Reactive Oxygen Species, in Granulosa Cells, Cell Line, Transformed, Intracellular Space (PMID 37182589)
- 4-vinyl-1-cyclohexene dioxide results in increased DNA catabolic process, endonucleolytic, in Granulosa Cells, Cell Line, Transformed (PMID 37182589)
- [4-vinyl-1-cyclohexene dioxide results in increased DNA catabolic process, endonucleolytic] which results in increased expression of H2AX protein, in Granulosa Cells, Cell Line, Transformed (PMID 37182589)
- 4-vinyl-1-cyclohexene dioxide results in increased necrotic cell death, in Granulosa Cells, Cell Line, Transformed (PMID 37182589)
- 4-vinyl-1-cyclohexene dioxide affects regulation of mitochondrial membrane potential, in Granulosa Cells, Cell Line, Transformed, Mitochondria (PMID 37182589)
